Curated chemical-gene interactions, Comparative Toxicogenomics Database
Organism: Drosophila melanogaster

The compound results in decreased activity of protein alternative form:
- Rdl (PMID 24365472)

Interactions in context:
- the compound inhibits the reaction [1-(4-ethynylphenyl)-4-propyl-2,6,7-trioxabicyclo(2.2.2)octane binds to RDL protein] (PMID 7885191)
- RDL gene mutant form results in decreased susceptibility to the compound (PMID 10761585, 8025556)
- RDL protein affects the susceptibility to the compound (PMID 1904046)
- RDL protein mutant form results in decreased susceptibility to the compound (PMID 16027231)

Compound: picrotoxinin (MeSH C022961)
